A KEGG ortholog group

[Pathways]
* map04900 (map04900)
* Thyroid hormone synthesis (map04918)

[Functional classification]
* KEGG Orthology (KO) > Brite Hierarchies > Protein families: metabolism > Peptidases and inhibitors
* Peptidases and inhibitors > Peptidase inhibitors > Family I4: serpin family

The ortholog described above: thyroxine-binding globulin
KEGG ortholog K20734
Symbol: SERPINA7, TBG

[Genes in model organisms]
* Homo sapiens (human): SERPINA7
* Mus musculus (house mouse): Serpina7
* Rattus norvegicus (rat): Serpina7

[Cross-references]
* GO: 0004867

[References]
* Flink IL et al. Complete amino acid sequence of human thyroxine-binding globulin deduced from cloned DNA: close homology to the serine antiproteases. Proc Natl Acad Sci U S A 83:7708-12 (1986) PMID:3094014
